Evaluating cell reprogramming, differentiation and conversion technologies in neuroscience
Evaluating cell reprogramming, differentiation and conversion technologies in neuroscience. Jerome Mertens, et al. Nat Rev Neurosci. 2016 Jul;17(7):424-437. PMC6276815, Figure 3 |

a | During direct conversion into induced neurons (iNs), fibroblasts progressively convert into neurons through an as yet poorly defined transient intermediate state. This process involves dramatic morphological changes but no cell division. General pro-neuronal transcription factors (TFs) such as achaete-scute homologue 1 (ASCL1) and neurogenin 2 (NGN2) act as pioneer transcription factors that trigger the expression of structural neuronal proteins such tau (which help to drive the establishment of neuronal compartments such as the axon or dendrites), neurotransmitter receptors (which are required for postsynaptic structures), and ion channels (which build up a neuronal membrane potential),. Pioneer transcription factors also open chromatin structures to allow binding of secondary transcription factors (both transgenic and endogenous) that facilitate the expression of more mature or subtype-specific proteins, such as the enzymes tyrosine hydroxylase (TH) or tryptophan hydroxylase (TPH), which are needed for dopamine or serotonin production, respectively. b | The relative timeframe for direct iN conversion using different approaches. Orange bars indicate the stage at which the respective factors or compounds are believed to be effective. General pro-neuronal pioneer transcription factors such as ASCL1 and NGN2 work to reprogramme the cells at the fibroblast stage and tend to result in the production of glutamatergic neurons (the majority) and GABAergic neurons (a minor fraction). Secondary transcription factors such as neurogenic differentiation factor 1 (NEUROD1), BRN2 and myelin transcription factor 1-like protein (MYT1L) are not sufficient to initiate iN conversion but support the process at later stages,,. c | To facilitate neurotransmitter-specific iN conversion, cocktails of specific transcription factors can be added to shape a specific neuronal identity. These lineage-specifying transcription factors are typically well known for their essential roles during the development of the targeted neuronal subtype in vivo,,,,–,. d | Manipulation of signal transduction pathways through growth factors and small molecules that inhibit the transforming growth factor-β (TGFβ)–ALK–SMAD pathway and glycogen synthase kinase 3β (GSK3β), as well as the promotion of cyclic AMP signalling, increases iN conversion efficiencies. Addition of other molecules (such as I-BET151, isoxazole 9 (ISX9) or protein kinase C (PKC), JUN amino-terminal kinase (JNK) or RHO-associated protein kinase (ROCK) inhibitors) to that mix facilitates direct conversion from fibroblasts without the need for transgenes,,,. CTIP2, COUP-TF-interacting protein 2; FOX, forkhead box protein; LMX1, LIM homeobox transcription factor 1; PITX3, pituitary homeobox 3; PTB1, polypyrimidine tract-binding protein 1; REST, RE1-silencing transcription factor.

Automatic matches of the figure's words to Homo sapiens gene names (unchecked): REST, ASCL1, NEUROD1, MYT1L, NR4A2, FOXA2, PITX3, FEV, GATA2, LMX1B, ISL1, LHX3, DLX1, DLX2, FOXG1, SOX2, DLX5, LHX6, TF, INS, ALK, GSK3B, TH
